Organism: Homo sapiens

Receptors in cell-cell communication lists:
ITGA4 (Integrin alpha-4): listed by ConnectomeDB2025; PMID 35802072
ITGA9 (Integrin alpha-9): listed by ConnectomeDB2025; PMID 35802072
ITGB1 (Integrin beta-1): listed by ConnectomeDB2025; PMID 35802072
PEAR1 (Platelet endothelial aggregation receptor 1): listed by ConnectomeDB2025; inferred from the human pair; PMID 36792666
TEK (Angiopoietin-1 receptor): listed by ConnectomeDB2025; PMID 37097004
TIE1 (Tyrosine-protein kinase receptor Tie-1): listed by ConnectomeDB2025; PMID 37097004, 37338522

Ligand: SVEP1
Protein name: Sushi, von Willebrand factor type A, EGF and pentraxin domain-containing protein 1